Organism: Pseudomonas aeruginosa PAO1
Location: Cytoplasmic
General function: oxidation-reduction process
Specific function: oxidoreductase activity, zinc ion binding

## Reactions
Secondary-Alcohols + NAD+ => LONG-CHAIN-KETONE + NADH + Hydrogen ion
Primary-Alcohols => Aldehydes
Ethanol + Ubiquinones => Acetaldehyde + Ubiquinols

## Gene Ontology
Function: oxidoreductase activity; zinc ion binding
Process: oxidation-reduction process

Protein: probable alcohol dehydrogenase (Zn-dependent) (PA4097); also called ydjL